Reaction: S-adenosyl-L-homocysteine + DNA-5-Methyl-Cytosines = S-adenosyl-L-methionine + DNA-Cytosines
Not balanced or not checked.
Compounds:
- S-adenosyl-L-homocysteine (MNXM1102167; chebi:57856), C14H20N6O5S, charge 0, SMILES NC1=NC=NC2=C1N=CN2[C@@H]1O[C@H](CSCC[C@H]([NH3+])C(=O)[O-])[C@@H](O)[C@H]1O
- DNA-5-Methyl-Cytosines (MNXM511571; seedM:cpd29202)
- S-adenosyl-L-methionine (MNXM1363767; chebi:59789), C15H23N6O5S, charge 1, SMILES C[S+](CC[C@H]([NH3+])C(=O)[O-])C[C@H]1O[C@@H](N2C=NC3=C2N=CN=C3N)[C@H](O)[C@@H]1O
- DNA-Cytosines (MNXM511576; seedM:cpd26892), C9H11N3O10P2*2, charge -2, SMILES [*]OP(=O)([O-])OC[C@H]1O[C@@H](N2C=CC(N)=NC2=O)C[C@@H]1OP(=O)([O-])O[*]

The same reaction in each source database:
- ModelSEED: S-Adenosyl-L-methionine + DNA-Cytosines = S-Adenosyl-homocysteine + DNA-5-Methyl-Cytosines

Names: Restriction-modification system; 2.1.1.73-RXN.c; C-5 cytosine-specific DNA methylase; Modification methylase; Site-specific DNA-methyltransferase (cytosine-specific); DNA (cytosine-5-)-methyltransferase
EC numbers: 2.1.1.37 (DNA (cytosine-5-)-methyltransferase)
Source identifiers: ModelSEED rxn27504
MetaNetX MNXR178069
